EC 2.7.7.1, nicotinamide-nucleotide adenylyltransferase (SABIO-RK enzyme)
Other names: ATP:nicotinamide-nucleotide adenylyltransferase; NAD+ pyrophosphorylase; adenosine triphosphate-nicotinamide mononucleotide transadenylase; ATP:NMN adenylyltransferase; diphosphopyridine nucleotide pyrophosphorylase; nicotinamide adenine dinucleotide pyrophosphorylase; nicotinamide mononucleotide adenylyltransferase; NMN adenylyltransferase
Class: Transferases > Transferring phosphorous-containing groups > Nucleotidyltransferases

Reactions measured:
- ATP + Nicotinamide nucleotide <-> NAD+ + Diphosphate
- ATP + Nicotinate D-ribonucleotide <-> Diphosphate + Deamino-NAD+
- NADH + H+ + Diphosphate <-> ATP + Reduced nicotinamide nucleotide
- ITP + Nicotinamide nucleotide <-> Diphosphate + Nicotinamide hypoxanthine dinucleotide
- GTP + Nicotinamide nucleotide <-> Diphosphate + NGD+
- ATP + Tiazofurin monophosphate <-> Diphosphate + Tiazofurin adenine dinucleotide
- ATP + Nicotinic acid mononucleotide <-> Diphosphate + Deamino-NAD+
- ATP + Reduced nicotinamide nucleotide <-> NADH + Diphosphate